Organism: Desulfitobacterium hafniense (strain DSM 10664 / DCB-2)

Sub-pathway: L-glutamate 5-semialdehyde from L-glutamate
Step 2 of 2: Gamma-glutamyl phosphate reductase, gene proA (Dhaf_2502), UniProt B8FUB6, EC 1.2.1.41
  L-glutamate 5-semialdehyde + phosphate + NADP(+) = L-glutamyl 5-phosphate + NADPH + H(+) [RHEA:19541]
  Location: Cytoplasm
  Evidence for the pathway: by sequence model

Pathway: L-proline biosynthesis (amino-acid biosynthesis) in Desulfitobacterium hafniense (strain DSM 10664 / DCB-2).
